Z 338
Homo sapiens, Comparative Toxicogenomics Database, MeSH C410959

Interactions in context:
- UGT1A8 protein affects the metabolism of Z 338 (PMID 15306208)
- UGT1A9 protein affects the metabolism of Z 338 (PMID 15306208)
